Key steps in the biosynthetic pathway of HCAAs in Arabidopsis stamens
Polyamine Homeostasis in Wild Type and Phenolamide Deficient Arabidopsis thaliana Stamens. Christin Fellenberg, et al. Front Plant Sci. 2012;3:180. PMC3421149, F1

Key steps in the biosynthetic pathway of HCAAs in Arabidopsis stamens. Relevant enzymes SAMDC, SPDS, and SHT as well as the major polyamine, spermidine are specifically marked. The presence of spermidine disinapoyl transferase (SDT) transcript levels has been confirmed in this report.
